Pathway figure: Impact of CTLA-4 Ig versus anti-CD28 domain Abs on alloreactive T cell responses
Paper: Costimulation Blockade in Autoimmunity and Transplantation: The CD28 Pathway. Andrew B. Adams, et al. J Immunol. ;197(6):2045-2050. PMC5370073, F1
Text mining of the figure suggests these Homo sapiens genes: CD28, TNF, CD80, CD86, APC

Caption: Impact of CTLA-4 Ig versus anti-CD28 domain Abs on alloreactive T cell responses. (A) Alloreactive T cells become activated and differentiate into cytokine-secreting effector T cells (Teffs) upon TCR recognition of alloantigen. Tregs can dampen this response by CTLA-4–mediated competition for CD28 ligands (CD80 and CD86) and by secretion of antiinflammatory cytokines IL-10 and TGF-β. (B) CTLA-4–Ig inhibits Teff function but also impairs Treg survival and suppressive capacity, whereas selective CD28 blockade better inhibits Teff accumulation and function and better maintains Treg suppressor function by preserving CTLA-4–mediated coinhibitory signals.
